Organism: Homo sapiens

Receptors in cell-cell communication lists:
1. GHR (Growth hormone receptor): listed by CellCall (via LIANA), CellPhoneDB (via LIANA), CellPhoneDB v5, CellTalkDB, Cellinker (via LIANA), ConnectomeDB2025, Guide to Pharmacology (via LIANA), ICELLNET (via LIANA), ICELLNET v2, LIANA consensus, LRdb, NicheNet v1, NicheNet v2, OmniPath ligrecextra, Pavlicev 2017, Qiao 2014, Ramilowski 2015, connectomeDB2020, iTALK; Signaling by Somatotropin; ligand-receptor; Cytokine: type 1; secreted ligand; literature supported; stimulation; PMID 2387255, 1955498
2. PRLR (Prolactin receptor): listed by NicheNet v2, Pavlicev 2017

Ligand: GH2
Protein name: Growth hormone variant